Reaction catalysed:
- an anilide + H2O = aniline + a carboxylate + H(+)
Rhea reactions: an anilide + H2O = aniline + a carboxylate + H(+) (RHEA:20297)

Swiss-Prot proteins (2 in 2 organisms):
- Nocardia globerula: P80008
- Rhodococcus erythropolis (Arthrobacter picolinophilus): aam (K9NBS6)

This is EC 3.5.1.13, aryl-acylamidase.
Class: Hydrolases (EC 3.-.-.-) > Acting on carbon-nitrogen bonds, other than peptide bonds (EC 3.5.-.-) > In linear amides (EC 3.5.1.-)
Comments:
- Also acts on 4-substituted anilides.
